Pathway figure: SRC kinase during platelet activation
Paper: The (Patho)Biology of SRC Kinase in Platelets and Megakaryocytes. Lore De Kock, et al. Medicina (Kaunas). 2020 Dec;56(12):633. PMC7759910, Figure 2
Automatic matches of the figure's words to Homo sapiens gene names (unchecked): SYK, CSK, RAP1B, GRB2, VCL, PXN, TLN1, PLCG2

Caption: The role of SRC kinase during platelet activation. Left side: In circulating resting platelets, SRC is maintained in an inactive closed conformation, mediated through Y530 phosphorylation by C-terminal SRC kinase (CSK), and is coupled to the β subunit of integrin αIIbβ3. Right side: Fibrinogen binding initiates integrin αIIbβ3 dimerization and platelet activation. After dephosphorylation of Y530 by protein-tyrosine phosphatases (PTP) and (auto)phosphorylation of Y419, SRC becomes active and initiates downstream outside-in signaling. SRC activates the focal adhesion kinase FAK, that in turn activates α-actinin (ACTN1) or recruits new binding partners such as GRB2, talin (TLN1), paxillin (PXN), and vinculin (VCL), which mobilize FAK to focal adhesions. SRC can also phosphorylate PLCγ2, which plays an important role in the formation of filopodia and lamellipodia during platelet spreading by mediating calcium signaling and PKC activity. Additionally, SRC can phosphorylate tyrosine kinase SYK, coupled to the FcγRIIa receptor, that in turn phosphorylates tyrosine kinase PYK2, which further activates PLCγ2 or connects the outside-in signaling pathway with class I phosphoinositide 3-kinase (PI3K) to mediate thrombus stability via the small GTPase RAP1B.
